Data on one enzyme class from the literature (BRENDA)
Reaction: cholesteryl-beta-D-glucoside + H2O = D-glucose + cholesterol
Substrates and products in Cryptococcus neoformans: (6-[N-(7-nitrobenz-2-oxa-1,3-diazol-4-yl)amino]hexanoyl)-beta-D-glucosylceramide + H2O -> D-glucose + 6-[N-(7-nitrobenz-2-oxa-1,3-diazol-4-yl)amino]hexanol [Watanabe 2015b]; 4-methylumbelliferyl beta-D-glucoside + H2O -> D-glucose + 4-methylumbelliferone [Watanabe 2015b]; 4-nitrophenyl beta-D-glucoside + H2O -> D-glucose + 4-nitrophenol [Watanabe 2015b]; arbutin + H2O -> D-glucose + benzene-1,4-diol [Watanabe 2015b]; cholesteryl 3-O-beta-glucoside + H2O -> D-glucose + cholesterol [Watanabe 2015b]; ergosteryl 3-O-beta-glucoside + H2O -> D-glucose + erosterol [Watanabe 2015b]; glucosylceramide + H2O -> D-glucose + ceramide [Watanabe 2015b]; indoxyl beta-D-glucoside + H2O -> D-glucose + indoxyl [Watanabe 2015b]; no activity with alpha-glucosides or beta-galactosides, under acidic conditions [Watanabe 2015b]; n-octyl beta-D-glucoside + H2O -> D-glucose + n-octanol [Watanabe 2015b]; phloridzin + H2O -> D-glucose + phloretin [Watanabe 2015b]; resorufin 3-O-beta-D-glucoside + H2O -> D-glucose + resorufin [Watanabe 2015b]; salicin + H2O -> D-glucose + 2-(hydroxymethyl)phenol [Watanabe 2015b]; sitosteryl 3-O-beta-glucoside + H2O -> D-glucose + sitosterol [Watanabe 2015b]
KM in Cryptococcus neoformans: 0.034 mM for 4-methylumbelliferyl beta-D-glucoside (pH 6.0, 30°C) [Watanabe 2015b]; 0.0384 mM for (6-[N-(7-nitrobenz-2-oxa-1,3-diazol-4-yl)amino]hexanoyl)-beta-D-glucosylceramide (pH 6.0, 30°C) [Watanabe 2015b]; 0.0436 mM for resorufin 3-O-beta-D-glucoside (pH 6.0, 30°C) [Watanabe 2015b]; 0.817 mM for 4-nitrophenyl beta-D-glucoside (pH 6.0, 30°C) [Watanabe 2015b]
kcat in Cryptococcus neoformans: 0.53 s-1 for (6-[N-(7-nitrobenz-2-oxa-1,3-diazol-4-yl)amino]hexanoyl)-beta-D-glucosylceramide (pH 6.0, 30°C) [Watanabe 2015b]; 8.8 s-1 for 4-methylumbelliferyl beta-D-glucoside (pH 6.0, 30°C) [Watanabe 2015b]; 13.8 s-1 for 4-nitrophenyl beta-D-glucoside (pH 6.0, 30°C) [Watanabe 2015b]; 21.9 s-1 for resorufin 3-O-beta-D-glucoside (pH 6.0, 30°C) [Watanabe 2015b]
kcat/KM in Cryptococcus neoformans: 13.8 mM-1 s-1 for (6-[N-(7-nitrobenz-2-oxa-1,3-diazol-4-yl)amino]hexanoyl)-beta-D-glucosylceramide (pH 6.0, 30°C) [Watanabe 2015b]; 16.9 mM-1 s-1 for 4-nitrophenyl beta-D-glucoside (pH 6.0, 30°C) [Watanabe 2015b]; 25.7 mM-1 s-1 for 4-methylumbelliferyl beta-D-glucoside (pH 6.0, 30°C) [Watanabe 2015b]; 504 mM-1 s-1 for resorufin 3-O-beta-D-glucoside (pH 6.0, 30°C) [Watanabe 2015b]
Function in Cryptococcus neoformans: malfunction (disruption of the EGCrP2 gene (egcrp2) results in the accumulation of ergosteryl 3-O-beta-glucoside, a major sterylglucoside in fungi. Distinct growth arrest, a dysfunction in cell budding, and an abnormal vacuole morphology are detected in the egcrp2-disrupted mutants) [Watanabe 2015b]; physiological function (the enzyme is involved in the catabolism of ergosteryl 3-O-beta-glucoside in the vacuoles of Cryptococcus neoformans) [Watanabe 2015b]
Localisation in Cryptococcus neoformans: vacuole [Watanabe 2015b]
Subunits in Cryptococcus neoformans: x * 120000, SDS-PAGE [Watanabe 2015b]
Molecular weight in Cryptococcus neoformans: 120000 Da (SDS-PAGE) [Watanabe 2015b]
pH optimum in Cryptococcus neoformans: 5-5.5 [Watanabe 2015b]; 6 (assay at) [Watanabe 2015b]
pH range in Cryptococcus neoformans: 4-7 (pH 4.0: about % of maximal activity, pH 7.0: about % of maximal activity) [Watanabe 2015b]
Temperature optimum in Cryptococcus neoformans: 30 °C (assay at) [Watanabe 2015b]; 32-37 °C [Watanabe 2015b]
Temperature range in Cryptococcus neoformans: 16-40 °C (16°C: about 50% of maximal activity, 40°C: about 75% of maximal activity) [Watanabe 2015b]
Cloning in Cryptococcus neoformans: expressed in Escherichia coli BL21 (DE3) [Watanabe 2015b]
Application in Cryptococcus neoformans: pharmacology (the enzyme may be a promising target for anti-cryptococcal drugs) [Watanabe 2015b]
Substrates and products in Sinapis alba: cholesteryl beta-D-glucoside + H2O -> D-glucose + cholesterol [Kalinowska 1978, Kalinowska 1986]; p-nitrophenyl beta-D-glucoside + H2O -> D-glucose + p-nitrophenol [Kalinowska 1978]; sitosteryl beta-D-glucoside + H2O -> D-glucose + sitosterol [Kalinowska 1978]
Activators (+) in Sinapis alba: dithiothreitol (45% stimulation at 0.1 mM, hydrolysis of cholesteryl beta-D-glucoside. No effect on hydrolysis of p-nitrophenyl beta-D-glucoside) [Kalinowska 1978]; ethanol (64% stimulation at a concentration of 20%, hydrolysis of cholesteryl beta-D-glucoside. 65% stimulation at a concentration of 20%, hydrolysis of p-nitrophenyl beta-D-glucoside) [Kalinowska 1978]; cholesteryl acetate (150% stimulation at 0.1 mM) [Kalinowska 1986]; methyl stearate (150% stimulation at 0.1 mM) [Kalinowska 1986]; phytol (200% stimulation at 0.002 mM) [Kalinowska 1986]; Tripalmitoylglycerol (145% stimulation at 0.1 mM) [Kalinowska 1986]
Inhibitors (-) in Sinapis alba: 5alpha-cholestanol (hydrolysis of cholesteryl glucoside) [Kalinowska 1978]; campesterol (hydrolysis of cholesteryl glucoside) [Kalinowska 1978]; cholesterol (hydrolysis of cholesteryl glucoside) [Kalinowska 1978]; ethanol (39% inhibition at a concentration of 50%, hydrolysis of p-nitrophenyl beta-D-glucoside) [Kalinowska 1978]; gluconolactone (50% inhibition at 4 mM, hydrolysis of cholesteryl beta-D-glucoside. 50% inhibition at 2 mM, hydrolysis of p-nitrophenyl beta-D-glucoside) [Kalinowska 1978]; sitosterol (hydrolysis of cholesteryl glucoside) [Kalinowska 1978]; 2-lyso-phosphatidylcholine [Kalinowska 1986]; 2-lyso-phosphatidylethanolamine [Kalinowska 1986]; monogalactosyldiacylglycerol [Kalinowska 1986]; phosphatidylcholine [Kalinowska 1986]; phosphatidylethanolamine [Kalinowska 1986]
Specific activity in Sinapis alba: 0.3621 µmol/min/mg [Kalinowska 1978]
Localisation in Sinapis alba: cell membrane [Kalinowska 1978]
Source tissue in Sinapis alba: seedling [Kalinowska 1978, Kalinowska 1986]; seedling (changes in activity during germination, distribution between cotyledons and roots) [Kalinowska 1984]
Molecular weight in Sinapis alba: 65000 Da (gel filtration) [Kalinowska 1978]
pH optimum in Sinapis alba: 5.2-5.6 (hydrolysis of cholesteryl beta-D-glucoside or p-nitrophenyl beta-D-glucoside) [Kalinowska 1978]
Temperature optimum in Sinapis alba: 30 °C (hydrolysis of cholesteryl beta-D-glucoside) [Kalinowska 1978]; 60 °C (hydrolysis of p-nitrophenyl beta-D-glucoside) [Kalinowska 1978]
Purification in Sinapis alba: partial [Kalinowska 1978]
Substrates and products in Saccharomyces cerevisiae: 4-methylumbelliferyl beta-D-glucoside + H2O -> D-glucose + 4-methylumbelliferone [Watanabe 2015a]; 4-nitrophenyl beta-D-glucoside + H2O -> D-glucose + 4-nitrophenol [Watanabe 2015a]; cholesteryl 3-O-beta-D-glucoside + H2O -> D-glucose + cholesterol [Watanabe 2015a]; ergosteryl 3-O-beta-D-glucoside + H2O -> D-glucose + ergosterol [Watanabe 2015a]; glucosylceramide + H2O -> D-glucose + ceramide [Watanabe 2015a]; sitosteryl 3-O-beta-D-glucoside + H2O -> D-glucose + sitosterol [Watanabe 2015a]
Function in Saccharomyces cerevisiae: malfunction (the disruption of EGH1 in Saccharomyces cerevisiae BY4741 (egh1DELTA) results in the accumulation of ergosteryl 3-O-beta-glucoside and fragmentation of vacuoles) [Watanabe 2015a]; physiological function (involved in sterylglucoside catabolism and vacuole formation) [Watanabe 2015a]
Localisation in Saccharomyces cerevisiae: cytosol (the intracellular localization is changed depending on the growth phase. Distributed in the cytosol until the initial logarithmic phase (12 h), then delivered to an organelle with a granule structure in the middle logarithmic phase (14 h), and finally localized at the vacuole membranes in the stationary phase (18-20 h)) [Watanabe 2015a]; membrane (the intracellular localization is changed depending on the growth phase. Distributed in the cytosol until the initial logarithmic phase (12 h), then delivered to an organelle with a granule structure in the middle logarithmic phase (14 h), and finally localized at the vacuole membranes in the stationary phase (18-20 h)) [Watanabe 2015a]
Subunits in Saccharomyces cerevisiae: x * 138000, SDS-PAGE [Watanabe 2015a]
Molecular weight in Saccharomyces cerevisiae: 138000 Da (SDS-PAGE) [Watanabe 2015a]
pH optimum in Saccharomyces cerevisiae: 5.5 (assay at) [Watanabe 2015a]
Temperature optimum in Saccharomyces cerevisiae: 30 °C (assay at) [Watanabe 2015a]
Cloning in Saccharomyces cerevisiae: expressed in Escherichia coli BL21 (DE3) [Watanabe 2015a]
Substrates and products in Saccharomyces cerevisiae ATCC 204508: 4-methylumbelliferyl beta-D-glucoside + H2O -> D-glucose + 4-methylumbelliferone [Watanabe 2015a]; 4-nitrophenyl beta-D-glucoside + H2O -> D-glucose + 4-nitrophenol [Watanabe 2015a]; cholesteryl 3-O-beta-D-glucoside + H2O -> D-glucose + cholesterol [Watanabe 2015a]; ergosteryl 3-O-beta-D-glucoside + H2O -> D-glucose + ergosterol [Watanabe 2015a]; glucosylceramide + H2O -> D-glucose + ceramide [Watanabe 2015a]
Substrates and products in Cryptococcus neoformans ATCC 208821: (6-[N-(7-nitrobenz-2-oxa-1,3-diazol-4-yl)amino]hexanoyl)-beta-D-glucosylceramide + H2O -> D-glucose + 6-[N-(7-nitrobenz-2-oxa-1,3-diazol-4-yl)amino]hexanol [Watanabe 2015b]; 4-methylumbelliferyl beta-D-glucoside + H2O -> D-glucose + 4-methylumbelliferone [Watanabe 2015b]; 4-nitrophenyl beta-D-glucoside + H2O -> D-glucose + 4-nitrophenol [Watanabe 2015b]; glucosylceramide + H2O -> D-glucose + ceramide [Watanabe 2015b]; no activity with alpha-glucosides or beta-galactosides, under acidic conditions [Watanabe 2015b]

Enzyme: EC 3.2.1.104: steryl-beta-glucosidase.
Class: Hydrolases > Glycosylases > Glycosidases, i.e. enzymes that hydrolyse O- and S-glycosyl compounds
Synonyms: glucosidase, hydroxy steroid beta-, steryl beta-D-glucoside hydrolase, steryl glucoside hydrolase, SG hydrolase, EGCrP2, ergosteryl-beta-glucosidase, Egh1, endoglycoceramidase-related protein 2
KEGG pathways: Sphingolipid metabolism
MetaCyc pathways: firefly bioluminescence
Protein in Cryptococcus neoformans: A0A228BX09 [Watanabe 2015b]
Names used in Cryptococcus neoformans: EGCrP2 [Watanabe 2015b]; endoglycoceramidase-related protein 2 [Watanabe 2015b]
Protein in Sinapis alba: studied in [Kalinowska 1978, Kalinowska 1986, Kalinowska 1984]
Names used in Sinapis alba: SG hydrolase [Kalinowska 1986]
Protein in Saccharomyces cerevisiae: EGH1 (P40566) [Watanabe 2015a]
Names used in Saccharomyces cerevisiae: Egh1 [Watanabe 2015a]; ergosteryl-beta-glucosidase [Watanabe 2015a]
Protein in Saccharomyces cerevisiae ATCC 204508: EGH1 (P40566) [Watanabe 2015a]
Protein in Cryptococcus neoformans ATCC 208821: A0A228BX09 [Watanabe 2015b]

References:
[Kalinowska 1978] Kalinowska, M.; Wojciechowski, Z.A. Purification and some properties of steryl beta-D-glucoside hydrolase from Sinapis alba seedlings (1978), Phytochemistry, 17, 1533-1537.
[Kalinowska 1986] Kalinowska, M.; Wojciechowski, Z.A. Modulation of activities of steryl glucoside hydrolase and UDPG:sterol glucosyltransferase from Sinapis alba by detergents and lipids (1986), Phytochemistry, 25, 45-49.
[Kalinowska 1984] Kalinowska, M.; Wojciechowski, Z.A. Sterol conjugate interconversions during germination of white mustard (Sinapis alba) (1984), Phytochemistry, 23, 2485-2488.
[Watanabe 2015a] Watanabe, T.; Tani, M.; Ishibashi, Y.; Endo, I.; Okino, N.; Ito, M. Ergosteryl-beta-glucosidase (Egh1) involved in sterylglucoside catabolism and vacuole formation in Saccharomyces cerevisiae (2015), Glycobiology, 25, 1079-1089 .
[Watanabe 2015b] Watanabe, T.; Ito, T.; Goda, H.; Ishibashi, Y.; Miyamoto, T.; Ikeda, K.; Taguchi, R.; Okino, N.; Ito, M. Sterylglucoside catabolism in cryptococcus neoformans with endoglycoceramidase-related protein 2 (EGCrP2), the first steryl-beta-glucosidase identified in fungi (2015), J. Biol. Chem., 290, 1005-1019 .